Xenopus pnhd regulated mesoderm development via fgf receptor pathway.
Organism: Xenopus laevis
Type: Gene Ontology causal activity model
Gene products: akt1.L, pnhd.L

Activities:
1. activity of pnhd.L [morpholino experiment: PMID 34004873]
   occurs in: extracellular region [PMID 32859582]
   part of: mesodermal cell fate specification [PMID 32859582]
   is causally upstream of or within, positive effect (+) step 2 (fibroblast growth factor receptor signaling pathway) [direct assay: PMID 32859582]

2. fibroblast growth factor receptor signaling pathway
   is causally upstream of or within, positive effect (+) step 3 (mesodermal cell fate specification) [direct assay: PMID 32859582]

3. mesodermal cell fate specification
   is causally upstream of or within head development [direct assay, morpholino experiment: PMID 32859582]

4. activity of pnhd.L [direct assay: PMID 32859582]
   occurs in: extracellular region [PMID 32859582]
   is causally upstream of or within, negative effect (-) step 5 (protein phosphorylation) [direct assay: PMID 32859582]

5. protein phosphorylation
   input: akt1.L [PMID 32859582]